Regulon: uidR regulon
Species: Escherichia coli K-12 MG1655
Database: CoryneRegNet 7
Regulator gene: b1618, DNA-binding transcriptional repressor UidR

Repressed targets (4):
Operon starting at b1617
  - uidC (b1615), outer membrane porin family protein UidC: experimental (RegulonDB)
  - uidB (b1616), glucuronide:H(+) symporter: experimental (RegulonDB)
  - uidA (b1617), beta-glucuronidase: site CGTTCGTTCGAGCGTA, experimental (RegulonDB)
- uidR (b1618), DNA-binding transcriptional repressor UidR: experimental (RegulonDB)
